CBX3
Organism: Homo sapiens

Complexes listed under this subunit:
CBX3 x4 [PDB; PDB:3kup]
H1-4, CBX3 [PDB; PDB:3tzd]
CBX3 x4, EHMT2 x4 [PDB; PDB:3dm1]
TRIM66 x2, CBX3 x4 [PDB; PDB:8jzw]
CBX3-EHMT2-NR3C1 complex: NR3C1, CBX3, EHMT2 [CORUM; PMID 28615290]
CBX3-EHMT1-NR3C1 complex: NR3C1, CBX3, EHMT1 [CORUM; PMID 28615290]
HT_DM_Cluster530: ELOVL7, CBX3, ELOVL1, CDYL [Compleat; PMID 22036573]